Reaction: S-Adenosyl-L-methionine + myo-Inositol <-> S-Adenosyl-L-homocysteine + 3-O-Methyl-myo-inositol (SABIO-RK)

Vinca minor: inositol 3-methyltransferase (EC 2.1.1.39). Source: Studies on the biosynthesis of cyclitols, XXXIV[l] Purification of myo-inositol 3-methyltransferase from Pisum sativum and of myo-inositol 1-methyltransferase from Vinca minor to homogeneity by affinity chromatography (PMID 1002125).
  - S-Adenosyl-L-methionine + myo-Inositol => S-Adenosyl-L-homocysteine + 3-O-Methyl-myo-inositol; tissue leaf
  - S-Adenosyl-L-methionine + myo-Inositol => S-Adenosyl-L-homocysteine + 3-O-Methyl-myo-inositol; tissue leaf; pH 7; concentration(myo-Inositol) 0 to 0.02 M, Km(myo-Inositol) 0.0025 M
  - S-Adenosyl-L-methionine + myo-Inositol => S-Adenosyl-L-homocysteine + 3-O-Methyl-myo-inositol; tissue leaf; pH 7; Km(S-Adenosyl-L-methionine) 0.0008 M, concentration(myo-Inositol) 0.02 M